verruculogen, fumitremorgin B, fumitremorgin c, tryprostatin A and 3 more biosynthetic gene cluster from Aspergillus fumigatus (MIBiG BGC0000356)

Organism: Aspergillus fumigatus (NCBI taxon 746128)
Biosynthetic class: NRPS, Type I (release by hydrolysis); other ('Alkaloid')
Locus: AB436628.1, positions 1-23000. Evidence linking the locus to the compound: Knock-out studies; Enzymatic assays; Heterologous expression
Annotation: completeness complete, quality questionable.

Compounds
- verruculogen: C27H33N3O7, 511.2319 Da; SMILES C/C(C)=C/[C@@H]1N2C3=C(C4=C2[C@@H](N5C([C@]6([H])CCCN6C([C@]5(O)[C@H]4O)=O)=O)CC(C)(C)OO1)C=CC(OC)=C3; database ids pubchem:104862
- fumitremorgin B: C27H33N3O5, 479.2420 Da; SMILES CC(=CCN1C2=C(C=CC(=C2)OC)C3=C1[C@@H](N4C(=O)[C@@H]5CCCN5C(=O)[C@@]4([C@H]3O)O)C=C(C)C)C; database ids pubchem:105113
- fumitremorgin c: C22H25N3O3, 379.1896 Da; SMILES CC(=C[C@H]1C2=C(C[C@@H]3N1C(=O)[C@@H]4CCCN4C3=O)C5=C(N2)C=C(C=C5)OC)C; database ids pubchem:403923
- tryprostatin A: C22H27N3O3, 381.2052 Da; SMILES [H][C@@]12CCCN1C(=O)[C@]([H])(CC1=C(CC=C(C)C)NC3=C1C=CC(OC)=C3)NC2=O; database ids npatlas:NPA06056
- tryprostatin B: C21H25N3O2, 351.1947 Da; SMILES [H][C@@]12CCCN1C(=O)[C@]([H])(CC1=C(CC=C(C)C)NC3=C1C=CC=C3)NC2=O; database ids npatlas:NPA010659, pubchem:9863281
- demethoxyfumitremorgin C: C21H23N3O2, 349.1790 Da; SMILES [H][C@@]12CCCN1C(=O)[C@]1([H])CC3=C(NC4=CC=CC=C34)[C@H](C=C(C)C)N1C2=O; database ids npatlas:NPA014999, pubchem:10337896
- brevianamide F: C16H17N3O2, 283.1321 Da; SMILES C1C[C@H]2C(=O)N[C@H](C(=O)N2C1)CC3=CNC4=CC=CC=C43; database ids pubchem:181567

ftmI/ftmO do not catalyze any enzymatic reactions, this has been shown by knock-out studies, and are therefore not regarded as part of the cluster.
A. fumigatus Af293 harbors a point mutation in ftmMT.
N. fischeri NRRL181 produces fumitremorgin A catalyzed by ftmPT3 present outside the genomic context of the cluster homologous to A. fumigatus.

Genes, in cluster order
- ftmA (BAH23995.1; 2211 aa, - strand): nonribosomal peptide synthetase. role: scaffold biosynthesis (shown by knock-out; other in vivo study); domain order AMP-binding - PCP - Condensation_DCL - AMP-binding - PCP - Condensation_DCL
- ftmC (BAH23996.1; 559 aa, - strand): cytochrome P450. role: tailoring (shown by knock-out); domains p450
- ftmD (BAH23997.1; 342 aa, + strand): O-methyltransferase. role: tailoring (shown by other in vivo study)
- ftmB (BAH23998.1; 464 aa, + strand): prenyltransferase. role: tailoring (shown by activity assay); domains dmat
- ftmE (BAH23999.1; 526 aa, - strand): cytochrome P450. role: tailoring (shown by knock-out); domains p450
- ftmF (BAH24000.1; 291 aa, - strand): alpha-ketoglutarate dioxygenase. role: tailoring (shown by knock-out; activity assay); domains PhyH
- ftmG (BAH24001.1; 504 aa, - strand): cytochrome P450. role: tailoring (shown by knock-out); domains p450
- ftmH (BAH24002.1; 427 aa, + strand): prenyltransferase. role: tailoring (shown by activity assay); domains dmat
- ftmI (BAH24003.1; 680 aa, - strand): ankyrin repeat protein

Assembly line
Module 1 on ftmA (NRPS type1): condensation (LCL) - adenylation selecting tryptophan, proline [Structure-based inference]
Module 2 on ftmA (NRPS type1): condensation (LCL) - adenylation selecting tryptophan, proline [Structure-based inference]

References: PMID 8698635, PMID 16520651, PMID 9677311, PMID 18321710, PMID 17016657, PMID 16755625, PMID 18683158, PMID 19226505, PMID 19763315, PMID 23109474, PMID 23649274, PMID 24082142